SNR42 (SGD:S000006502)
Organism: Saccharomyces cerevisiae S288C
Type: Gene Ontology causal activity model

Annotated activities:
- SNR42 acts in rRNA pseudouridine synthesis [mutant phenotype: PMID 9160748]
- SNR42 has rRNA pseudouridylation guide activity [mutant phenotype: PMID 9160748]
Other statements:
- SNR42 (located in nucleolus) [curator inference: PMID 9160748]
- SNR42 (part of box H/ACA snoRNP complex) [physical interaction: PMID 9472021]